Drug: Levosulpiride (INN)
KEGG drug D07312
Also called: Levopraid (TN)

Properties
* Formula: C15H23N3O4S
* Exact mass: 341.1409
* Mol weight: 341.43

Efficacy
* Antipsychotic, Dopamine receptor antagonist

Targets
* DRD2

Pathways of the targets
* Neuroactive ligand-receptor interaction (hsa04080)
* Dopaminergic synapse (hsa04728)

Class
* Neuropsychiatric agent
* DG01478  Dopamine antagonist
* DG01474  Dopamine D2-receptor antagonist
* DG03200  Antipsychotic agent
* DG01941  Benzamide antipsychotic

Classification
* Anatomical Therapeutic Chemical (ATC) classification > N NERVOUS SYSTEM > N05 PSYCHOLEPTICS > N05A ANTIPSYCHOTICS > N05AL Benzamides > N05AL07 Levosulpiride
* Drug groups > Neuropsychiatric agent > DG01478  Dopamine antagonist > DG01474  Dopamine D2-receptor antagonist
* Drug groups > Neuropsychiatric agent > DG03200  Antipsychotic agent > DG01941  Benzamide antipsychotic
* Target-based classification of drugs > G Protein-coupled receptors > Rhodopsin family > Dopamine > DRD2

Comment
* Benzamide derivative
* See
* ATC code: N05AL07

Cross-references
* CAS: 23672-07-3
* PubChem: 51091649
* ChEBI: 64119
* PDB-CCD: U6X[PDBj]
* LigandBox: D07312
* J-GLOBAL: J60.441K
